A biochemical reaction

Equation:
Protein N(pi)-phospho-L-histidine + D-Mannose <=> Protein histidine + D-Mannose 6-phosphate

Compounds:
  D-Mannose (C00159, C6H12O6)
  D-Mannose 6-phosphate (C00275, C6H13O9P)
  Protein histidine (C00615, C7H8N4O2R2)
  Protein N(pi)-phospho-L-histidine (C04261, C7H9N4O5PR2)

Substrate-product pairs:
  D-Mannose / D-Mannose 6-phosphate (RC00017)
  Protein histidine / Protein N(pi)-phospho-L-histidine (RC03206)

Pathways:
  Fructose and mannose metabolism (map00051)
  Amino sugar and nucleotide sugar metabolism (map00520)
  Metabolic pathways (map01100)

Name of this reaction: protein-N(pi)-phosphohistidine:D-mannose 6-phosphotransferase
KEGG reaction R02630

Enzymes:
  protein-Npi-phosphohistidine---D-mannose phosphotransferase (EC 2.7.1.191)

Orthologs:
  mannose PTS system EIIA component (manXa, K02793)
  mannose PTS system EIIAB component (manX, K02794): E. coli manX
  mannose PTS system EIIC component (manY, K02795): E. coli manY
  mannose PTS system EIID component (manZ, K02796): E. coli manZ
  mannose PTS system EIIBCA component (manP, K25814)

Cross-references:
  RHEA: 49235
